MNXR205416: reaction in the MetaNetX namespace

Reaction: (S)-carnitine (MNXM1105736) + docosanoyl-CoA (MNXM726559) = O-behenoylcarnitine (MNXM158874) + CoA (MNXM727276)
Mass and charge balanced.
Compounds:
- (S)-carnitine (MNXM1105736; chebi:11060), C7H15NO3, charge 0, SMILES C[N+](C)(C)C[C@@H](O)CC(=O)[O-]
- docosanoyl-CoA (MNXM726559; chebi:65059), C43H74N7O17P3S, charge -4, SMILES CCCCCCCCCCCCCCCCCCCCCC(=O)SCCNC(=O)CCNC(=O)[C@H](O)C(C)(C)COP(=O)([O-])OP(=O)([O-])OC[C@H]1O[C@@H](N2C=NC3=C2N=CN=C3N)[C@H](O)[C@@H]1OP(=O)([O-])[O-]
- O-behenoylcarnitine (MNXM158874; chebi:73105), C29H57NO4, charge 0, SMILES CCCCCCCCCCCCCCCCCCCCCC(=O)OC(CC(=O)[O-])C[N+](C)(C)C
- CoA (MNXM727276; chebi:57287), C21H32N7O16P3S, charge -4, SMILES CC(C)(COP(=O)([O-])OP(=O)([O-])OC[C@H]1O[C@@H](N2C=NC3=C2N=CN=C3N)[C@H](O)[C@@H]1OP(=O)([O-])[O-])[C@@H](O)C(=O)NCCC(=O)NCCS

The same reaction in each source database:
- VMH HMR_2702: Coenzyme A + Docosanoylcarnitine => L-Carnitine + docosanoylcoa
- VMH HMR_2704: Coenzyme A + Docosanoylcarnitine => L-Carnitine + docosanoylcoa
- VMH HMR_2852: Coenzyme A + Docosanoylcarnitine => L-Carnitine + docosanoylcoa
